The Earthworm Lysenin Toxin (Lysenin) Family (TC 1.C.43)

Transporter Classification Database family. Class 1: Channels/Pores; subclass 1.C: Pore-Forming Toxins (Proteins and Peptides). Superfamily: Aerolysin Superfamily. 5 transport systems.

1.C.43.1.1  Lysenin of 297 aas and 1 N-terminal TMS, a sphingomyelin-specific pore-forming toxin from earthworms; causes contraction of rat vascular smooth muscle. (Sekizawa et al., 1997; Shogomori and Kobayashi, 2007). Trp-20 is required for cation selective channel assembly (Kwiatkowska et al., 2007). Adenosine phosphates control the activity of lysenin channels inserted into planar lipid membranes with respect to their macroscopic conductance and voltage-induced gating. Addition of ATP, ADP, or AMP decreased the macroscopic conductance of lysenin channels in a concentration-dependent manner, with ATP being the most potent inhibitor and AMP the least (Bryant et al. 2016). lysenin can specifically interact with sphingomyelin, and may confer innate immunity against parasites by attacking the membranes of the parasites to form pores (Pang et al. 2019). Upon binding to sphingomyelin (SM)-containing membranes, lysenin undergoes a series of structural changes promoting the conversion of water-soluble monomers into oligomers, leading to its insertion into the membrane and the 2-step formation of a lytic beta-barrel pore (Kulma et al. 2019). Structural stabilization of the lysenin prepore starts at the site of initial interaction with the lipid membrane and is transmitted to the twisted beta-sheet of the N-terminal domain (Kulma et al. 2019). 3-d structures are available (PDB# 5EC5; 3ZXD; 3ZX7). The beta pore-forming toxins (beta-PFTs) are cytotoxic proteins produced as soluble monomers, which cluster and oligomerize at the membrane of the target host cells. Their initial oligomeric state, the prepore, is not cytotoxic. The beta-PFTs undergo a large structural transition to a second oligomeric state, the pore, which pierces the membrane of the host cell and is cytotoxic. Munguira et al. 2019 described the mechanism by which the rates of formation of the transmembrane pores correlate with the local levels of crowding for the beta-PFT lysenin. Lysenin forms stable pre-pore and pore nonameric rings (Jiao et al. 2021).
  Example: Lysenin of Eisenia foetida [Earthworms]
  Substrates: ion
  Protein: O18423 - Lysenin - Eisenia fetida (Red wiggler worm) - Secreted
  Structures: 3ZX7, 3ZXD, 3ZXG, 5ec5, 5GAQ
  PMIDs: 9210594, 9478988, 10684578, 12676961, 15274631, 16971770

1.C.43.1.2  Lysenin 2 or Fetidin of 300 aas and 1 N-terminal TMS. 90% identical to Lysenin 1.
  Example: Lysenin 2 of Eisenia fetida
  Protein: O18425 - Lysenin-related protein 2 - Eisenia fetida (Red wiggler worm) - Secreted

1.C.43.1.3  Lysenin related protein 3 of 300 aas and 1 N-terminal TMS.
  Example: Lysenin 3 of Eisenia fetida
  Protein: Q3LX99 - Lysenin-related protein 3 - Eisenia fetida (Red wiggler worm) - Secreted

1.C.43.1.4  Uncharacterized homologue of Lysenin of 288 aas and 1 N-terminal TMS.
  Example: UP of Macrostomum lignano
  Protein: PAA89291.1 - hypothetical protein BOX15_Mlig014210g1 - Macrostomum lignano - 1 TMS

1.C.43.1.5  Uncharacterized protein of 305 aas and 1 N-terminal TMS.
  Example: UP of Sinobacterium caligoides
  Protein: WP_123711466.1 - hypothetical protein - Sinobacterium caligoides